stratifin
KEGG ortholog K06644
Symbol: SFN

[Pathways]
- Cell cycle (map04110)
- p53 signaling pathway (map04115)
- Aldosterone-regulated sodium reabsorption (map04960)

[Functional classification]
- KEGG Orthology (KO) > Brite Hierarchies > Protein families: signaling and cellular processes > Exosome
- Exosome > Exosomal proteins > Exosomal proteins of other body fluids (saliva and urine)
- Exosome > Exosomal proteins > Exosomal proteins of colorectal cancer cells
- Exosome > Exosomal proteins > Exosomal proteins of bladder cancer cells

[Genes in model organisms]
- Homo sapiens (human): SFN
- Mus musculus (house mouse): Sfn
- Rattus norvegicus (rat): 103690862, Sfnl1, Sfn

[References]
- Yang W et al. CARPs enhance p53 turnover by degrading 14-3-3sigma and stabilizing MDM2. Cell Cycle 7:670-82 (2008) doi:10.4161/cc.7.5.5701
